Ketoconazole (part 1 of 4)
Homo sapiens, Comparative Toxicogenomics Database, MeSH D007654

Ketoconazole results in increased expression of mRNA:
- AAMP, AGPS, ANG, ATAD2, ATP5MC2, C1orf174, C5orf15, CAV1, CCN1, CD200, CD47, CEP15, CEP19, CHRAC1, CMTM7, DDB1, DHCR7, DHX9, DPCD, EIF1AD, EIF3M, EPAS1, EXOC6B, FBXO21, FOXL2, FYCO1, GDI2, GFUS, GPATCH2, GRINA, H6PD, HAS2, HIBADH, HIVEP1, HYAL2, ID4, IPO7, KCMF1, KPNA3, LNPK, LSM5, MALSU1, MFN1, MGST2, MICU1, MMAB, MRAS, MRPL18, MRPL32, MRPS31, MTCH2, NASP, NCBP2AS2, NEIL2, NET1, NINJ1, NR2F1, NUB1, NUDT4, OCIAD1, OSBPL8, PAPOLG, PARG, PARP1, PCBD1, PCDH9, PCSK5, PDLIM5, PHF6, PHF7, PIP5K1A, PKP2, PLAAT3, PON2, PRCC, PSMD5, PSMG3, PSMG4, PTPN14, RAB3B, RAB9A, RHNO1, RNF115, RPS25, RRM2, RSF1, SAMD8, SCARB1, SCD, SDC1, SESTD1, SH3D19, SKAP2, SLIT2, SMIM15, SNX18, SPTAN1, SRP54, SWI5, TAF8, FYRD1, TMEM47, TMTC3, TNFRSF1A, TUT7, TXLNG, UBE2D4, VCPKMT, WASF3, WDR26, WDR43, WWTR1, YEATS4, ZNF518B, ZSWIM6 (PMID 36621641)
- ASNS, DEPP1, FABP1, FNDC4, GDPD3, HPN, INHBE, LSS, NR0B2, NUPR1, SERPINA3, WIPI1 (PMID 15342952)
- BMP6, CXCL8, EREG, IL1A, IL24, MET, PTGS2, SLC7A11 (PMID 32816093)
- GREB1, PGR, TFF1 (PMID 35307500)
- MICA, MICB, NCR3LG1 (PMID 32060585)
- CYP11B2, HSD17B4 (PMID 16935330)
- IL1B, NLRP3 (PMID 28138970)
- NFE2L2, NQO1 (PMID 21753779)
- ACE2 (PMID 32808185)
- CYP1A1 (PMID 17283379)
- CYP1A2 (PMID 25000292)
- CYP3A4 (PMID 17998298)
- G6PD (PMID 25399406)
- OVOL1 (PMID 26873447)

Ketoconazole results in decreased expression of mRNA:
- ABRACL, ADI1, AEBP2, AKAP12, ALDH7A1, AP3M1, BNIP3L, C1GALT1, C1GALT1C1, CARMIL1, CENPU, CIBAR1, CIDECP1, CKAP2L, COMMD2, COP1, COPZ1, CTSL, DESI2, DMXL1, DOK7, EIF3E, ELOVL5, ERC1, ESCO2, FBXL15, FLAD1, FSCN1, G0S2, GNG11, GNL3, GOLGA3, GOLM1, GOLPH3L, GTPBP8, HADHA, HRAS, HYCC1, ING1, ING2, IPO5, LMNB1, LRRC17, LRRC41, LRRFIP2, M6PR, MAP4K5, MAPK14, MPZL1, MRPL11, MRPS30, MTHFD1L, MTMR2, NACA4P, NIBAN2, PCNP, PERP, PIM1, PLSCR4, POLR1D, PPP2R3A, PQBP1, PRKAR1B, PSMB8, PSMC2, PSMD13, QSOX1, RBM26, RFT1, RILPL1, RNF8, SCARB2, SECISBP2, SH3RF1, SLC25A53, SMARCC1, SMIM19, SMUG1, SPTSSA, STC2, STEAP3, STX2, TBCC, TFDP2, TM7SF3, TMEM106B, TMEM18, TPMT, TRA2B, TRAPPC4, TSPAN15, USP40, VGLL3, VGLL4, XPOT (PMID 36621641)
- CYP2C9, GSTA1, GSTA2, NR1I2, NR1I3, SLCO1B1, TAT, UGT1A1 (PMID 16608920)
- CYP17A1, CYP21A2, HMGCR, HSD3B2 (PMID 16935330)
- AP1S1, DEPP1, TAGLN (PMID 17175557)
- IL4, IL5 (PMID 11886533)
- ABCB1 (PMID 17365992)
- CYP3A4 (PMID 36893891)
- SLC2A3 (PMID 15342952)
- SLPI (PMID 32816093)

Ketoconazole results in decreased activity of protein:
- CYP1A1, CYP1B1, CYP2B6, CYP2C19, CYP2C8, CYP2C9, CYP4F12, CYP4F2 (PMID 14709627)
- CYP1A2, CYP2D6, CYP2E1 (PMID 15618748)
- CYP11B1, CYP11B2 (PMID 15743198)
- ABCB1 (PMID 10350002)
- ABCB11 (PMID 20147439)
- ABCB4 (PMID 28437613)
- ABCC2 (PMID 19070657)
- AR (PMID 26867867)
- CYP17A1 (PMID 11118046)
- CYP19A1 (PMID 27159630)
- CYP24A1 (PMID 26485663)
- CYP26A1 (PMID 25492813)
- CYP2J2 (PMID 12851038)
- CYP3A2 (PMID 12814958)
- CYP3A4 (PMID 10997946)
- CYP3A5 (PMID 15557344)
- CYP3A7 (PMID 37788138)
- CYP51A1 (PMID 16989930)
- HSD11B2 (PMID 10664531)
- KCNA5 (PMID 9694927)
- KCNH2 (PMID 16542653)
- NR1I3 (PMID 16608920)
- NR3C1 (PMID 25000292)
- UGT1A1 (PMID 22447115)

Ketoconazole affects the expression of mRNA:
- CASP8AP2, CLN5, COX18, DDIT3, KDM2B, SEMA3D, TAF5L, TMEM54, TRIM23, TTF2 (PMID 36621641)

Ketoconazole results in increased expression of protein:
- CYP1A1, CYP1A2 (PMID 25000292)
- NFE2L2, NQO1 (PMID 21753779)
- AMH (PMID 16684832)
- F3 (PMID 25569083)
- NCR3LG1 (PMID 32060585)
- OVOL1 (PMID 26873447)
- SCD (PMID 36621641)

Ketoconazole results in increased activity of protein:
- AHR (PMID 25000292)
- AR (PMID 11118046)
- CASP3 (PMID 19631732)
- CYP19A1 (PMID 20087668)
- CYP1A1 (PMID 19070657)
- CYP21A2 (PMID 17194026)
- NR1I2 (PMID 25343516)

Ketoconazole results in decreased activity of:
- CYP26A1, CYP26B1 (PMID 14532297)
- KCNH2 (PMID 17965736)

Ketoconazole results in decreased expression of protein:
- CYP3A4 (PMID 31629065)
- NR1I2 (PMID 16608920)
- REN (PMID 2632720)

Ketoconazole results in decreased secretion of protein:
- IL4, IL5 (PMID 11886533)

Ketoconazole results in decreased susceptibility to protein:
- CYP26A1 (PMID 18059332)

Ketoconazole binds to protein:
- CYP2C9 (PMID 29621561)

Ketoconazole binds to protein alternative form:
- CYP2C9 (PMID 29621561)

Ketoconazole results in increased uptake of protein:
- EGF (PMID 23125191)

Ketoconazole affects the activity of protein mutant form:
- KCNH2 (PMID 17965736)

Ketoconazole affects the localization of:
- KCNH2 (PMID 17965736)

Ketoconazole affects the localization of protein mutant form:
- KCNH2 (PMID 17965736)

Ketoconazole results in increased phosphorylation of protein:
- MAPK8 (PMID 19631732)

Interactions in context:
- ABCB1 protein results in increased transport of Ketoconazole (PMID 23976943)
- Ketoconazole binds to and results in decreased activity of ABCB1 protein (PMID 23976943)
- [Ketoconazole binds to and results in decreased activity of ABCB1 protein] which results in decreased export of Digoxin (PMID 23976943)
- Ketoconazole inhibits the reaction [3,3'-diindolylmethane results in increased expression of ABCB1 mRNA] (PMID 25542144)
- Ketoconazole inhibits the reaction [ABCB1 protein affects the transport of Digoxin] (PMID 15969931)
- Ketoconazole inhibits the reaction [ABCB1 protein results in increased chemical synthesis of globotriaosylceramide] (PMID 14662772)
- Ketoconazole inhibits the reaction [ABCB1 protein results in increased chemical synthesis of Glucosylceramides] (PMID 14662772)
- Ketoconazole inhibits the reaction [ABCB1 protein results in increased chemical synthesis of Lactosylceramides] (PMID 14662772)
- Ketoconazole inhibits the reaction [ABCB1 protein results in increased secretion of fluorexon] (PMID 12235267)
- Ketoconazole inhibits the reaction [ABCB1 protein results in increased secretion of Vinblastine] (PMID 12235267)
- Ketoconazole inhibits the reaction [ABCB1 protein results in increased transport of Digoxin] (PMID 17365992)
- Ketoconazole inhibits the reaction [Doxorubicin results in increased expression of ABCB1 mRNA] (PMID 35478211)
- Ketoconazole inhibits the reaction [Ethanol results in increased expression of ABCB1 mRNA] (PMID 35478211)
- Ketoconazole inhibits the reaction [Hydrogen Peroxide affects the expression of ABCB1 mRNA] (PMID 35478211)
- Ketoconazole inhibits the reaction [NR1I2 protein promotes the reaction [piperine results in increased expression of ABCB1 mRNA]] (PMID 23707768)
- Ketoconazole inhibits the reaction [NR1I2 protein promotes the reaction [piperine results in increased expression of ABCB1 protein]] (PMID 23707768)
- Ketoconazole inhibits the reaction [NR1I2 protein promotes the reaction [Rifampin results in increased expression of ABCB1 mRNA]] (PMID 23707768)
- Ketoconazole inhibits the reaction [NR1I2 protein promotes the reaction [Rifampin results in increased expression of ABCB1 protein]] (PMID 23707768)
- Ketoconazole inhibits the reaction [Paclitaxel results in increased expression of ABCB1 mRNA] (PMID 16819505)
- Ketoconazole inhibits the reaction [Paclitaxel results in increased expression of ABCB1 protein] (PMID 16819505)
- Ketoconazole inhibits the reaction [Rifampin results in increased expression of ABCB1 mRNA] (PMID 16819505, 25542144)
- Ketoconazole inhibits the reaction [Rifampin results in increased expression of ABCB1 protein] (PMID 16819505, 20624464)
- Ketoconazole inhibits the reaction [Spironolactone results in increased expression of ABCB1 protein] (PMID 21459122)
- Ketoconazole inhibits the reaction [titanium dioxide results in increased expression of ABCB1 mRNA] (PMID 33766574)
- [Ketoconazole results in decreased activity of ABCB1 protein] which results in increased uptake of Digoxin (PMID 25844889)
- Ketoconazole inhibits the reaction [ABCB11 protein results in increased transport of Taurocholic Acid] (PMID 24014644)
- [Ketoconazole results in decreased activity of ABCB11 protein] which results in decreased export of Taurodeoxycholic Acid (PMID 20147439)
- Ketoconazole inhibits the reaction [titanium dioxide results in increased expression of ABCC1 mRNA] (PMID 33766574)
- AHR protein promotes the reaction [Ketoconazole inhibits the reaction [TNF protein results in increased abundance of Reactive Oxygen Species]] (PMID 21753779)
- AHR protein promotes the reaction [Ketoconazole inhibits the reaction [TNF protein results in increased expression of CXCL8 protein]] (PMID 21753779)
- [Ketoconazole results in increased activity of AHR protein] which results in increased activity of and results in increased localization of NFE2L2 protein (PMID 21753779)
- Ketoconazole results in increased activity of and results in increased localization of AHR protein (PMID 21753779)
- [Ketoconazole results in increased activity of and results in increased localization of AHR protein] which results in increased expression of CYP1A1 mRNA (PMID 21753779)
- [Ketoconazole results in increased activity of and results in increased localization of AHR protein] which results in increased expression of CYP1A1 protein (PMID 21753779)
- Ketoconazole inhibits the reaction [Calcifediol results in increased expression of ALPL mRNA] (PMID 21542014)
- [Goserelin co-treated with Dutasteride co-treated with bicalutamide co-treated with Ketoconazole] results in decreased expression of AR protein (PMID 24323034)
- Ketoconazole inhibits the reaction [Metribolone results in increased activity of AR protein] (PMID 18324785)
- Ketoconazole inhibits the reaction [Stanozolol binds to and results in increased activity of AR protein] (PMID 29162470)
- Bucladesine inhibits the reaction [Ketoconazole inhibits the reaction [Dinoprostone results in increased phosphorylation of ATF1 protein]] (PMID 12164941)
- Ketoconazole inhibits the reaction [Dinoprostone promotes the reaction [ATF1 protein modified form binds to PTGS2 promoter]] (PMID 12164941)
- Ketoconazole inhibits the reaction [Dinoprostone results in increased phosphorylation of ATF1 protein] (PMID 12164941)
- Ketoconazole inhibits the reaction [Calcifediol results in decreased expression of BAX mRNA] (PMID 21542014)
- [Ketoconazole inhibits the reaction [CYP3A4 protein results in increased susceptibility to Amodiaquine]] which results in increased expression of BAX protein (PMID 31629065)
- Ketoconazole inhibits the reaction [Calcifediol results in increased expression of BCL2 mRNA] (PMID 21542014)
- [Ketoconazole inhibits the reaction [CYP3A4 protein results in increased susceptibility to Amodiaquine]] which results in decreased expression of BCL2 protein (PMID 31629065)
- Ketoconazole inhibits the reaction [menatetrenone promotes the reaction [Phosphates results in increased expression of BMP2 mRNA]] (PMID 31843813)
- Ketoconazole inhibits the reaction [Phosphates promotes the reaction [menatetrenone results in increased expression of BMP2 mRNA]] (PMID 31843813)
- Ketoconazole inhibits the reaction [Galactosamine results in increased activity of CASP3 protein] (PMID 17936189)
- pyrazolanthrone inhibits the reaction [Ketoconazole results in increased activity of CASP3 protein] (PMID 19631732)
- Dinoprostone deficiency inhibits the reaction [Ketoconazole inhibits the reaction [TNF protein results in increased expression of CCL2 mRNA]] (PMID 16784723)
- Dinoprostone deficiency inhibits the reaction [Ketoconazole inhibits the reaction [TNF protein results in increased expression of CCL2 protein]] (PMID 16784723)
- Ketoconazole inhibits the reaction [TNF protein results in increased expression of CCL2 mRNA] (PMID 16784723)
- Ketoconazole inhibits the reaction [TNF protein results in increased expression of CCL2 protein] (PMID 16784723)
- PTGER2 protein promotes the reaction [Ketoconazole inhibits the reaction [TNF protein results in increased expression of CCL2 protein]] (PMID 16784723)
- PTGER3 protein promotes the reaction [Ketoconazole inhibits the reaction [TNF protein results in increased expression of CCL2 protein]] (PMID 16784723)
- Dinoprostone deficiency inhibits the reaction [Ketoconazole inhibits the reaction [TNF protein results in increased expression of CCL27 mRNA]] (PMID 16784723)
- Dinoprostone deficiency inhibits the reaction [Ketoconazole inhibits the reaction [TNF protein results in increased expression of CCL27 protein]] (PMID 16784723)
- Ketoconazole inhibits the reaction [TNF protein results in increased expression of CCL27 mRNA] (PMID 16784723)
- Ketoconazole inhibits the reaction [TNF protein results in increased expression of CCL27 protein] (PMID 16784723)
- PTGER2 protein promotes the reaction [Ketoconazole inhibits the reaction [TNF protein results in increased expression of CCL27 protein]] (PMID 16784723)
- PTGER3 protein promotes the reaction [Ketoconazole inhibits the reaction [TNF protein results in increased expression of CCL27 protein]] (PMID 16784723)
- Dinoprostone deficiency inhibits the reaction [Ketoconazole inhibits the reaction [TNF protein results in increased expression of CCL5 mRNA]] (PMID 16784723)
- Dinoprostone deficiency inhibits the reaction [Ketoconazole inhibits the reaction [TNF protein results in increased expression of CCL5 protein]] (PMID 16784723)
- Ketoconazole inhibits the reaction [[Poly I-C co-treated with IL4 protein] results in increased expression of CCL5 mRNA] (PMID 23688403)
- Ketoconazole inhibits the reaction [TNF protein results in increased expression of CCL5 mRNA] (PMID 16784723)
- Ketoconazole inhibits the reaction [TNF protein results in increased expression of CCL5 protein] (PMID 16784723)
- PTGER2 protein promotes the reaction [Ketoconazole inhibits the reaction [TNF protein results in increased expression of CCL5 protein]] (PMID 16784723)
- PTGER3 protein promotes the reaction [Ketoconazole inhibits the reaction [TNF protein results in increased expression of CCL5 protein]] (PMID 16784723)
- Ketoconazole inhibits the reaction [Calcifediol promotes the reaction [[[CD3G protein binds to CD3D protein binds to CD3E protein binds to CD247 protein] which co-treated with CD28 protein] results in increased expression of VDR protein]] (PMID 24792400)
- Ketoconazole inhibits the reaction [[[CD3G protein binds to CD3D protein binds to CD3E protein binds to CD247 protein] which co-treated with CD28 protein] results in increased abundance of Calcitriol] (PMID 24792400)
- Ketoconazole promotes the reaction [Calcitriol results in increased expression of CLMN mRNA] (PMID 26485663)
- Bucladesine inhibits the reaction [Ketoconazole inhibits the reaction [Dinoprostone results in increased phosphorylation of CREB1 protein]] (PMID 12164941)
- Ketoconazole inhibits the reaction [Dinoprostone promotes the reaction [CREB1 protein modified form binds to PTGS2 promoter]] (PMID 12164941)
- Ketoconazole inhibits the reaction [Dinoprostone results in increased phosphorylation of CREB1 protein] (PMID 12164941)
- Ketoconazole inhibits the reaction [Biological Products results in increased expression of CXCL10 mRNA] (PMID 24471457)
- Ketoconazole inhibits the reaction [Biological Products results in increased expression of CXCL10 protein] (PMID 24471457)
- Ketoconazole inhibits the reaction [[Amiodarone co-treated with CYP3A4 protein] results in increased expression of CXCL8 mRNA] (PMID 22785256)
- Ketoconazole inhibits the reaction [Benzo(a)pyrene results in increased expression of CXCL8 protein] (PMID 21753779)
- Ketoconazole inhibits the reaction [[desethylamiodarone co-treated with CYP3A4 protein] results in increased expression of CXCL8 mRNA] (PMID 22785256)
- Ketoconazole inhibits the reaction [[Poly I-C co-treated with IL4 protein] results in increased expression of CXCL8 mRNA] (PMID 23688403)
- Ketoconazole inhibits the reaction [TNF protein results in increased expression of CXCL8 protein] (PMID 21753779)
- NFE2L2 protein promotes the reaction [Ketoconazole inhibits the reaction [TNF protein results in increased expression of CXCL8 protein]] (PMID 21753779)
- Ketoconazole binds to and results in decreased activity of CYP11B1 protein (PMID 31982514)
- Ketoconazole binds to and results in decreased activity of CYP11B2 protein (PMID 31982514)
- Ketoconazole promotes the reaction [Colforsin results in increased expression of CYP11B2 mRNA] (PMID 16935330)
- Ketoconazole inhibits the reaction [Colforsin results in increased expression of CYP17A1 mRNA] (PMID 16935330)
- [Ketoconazole results in increased activity of CYP19A1 protein] which results in increased chemical synthesis of Estrone (PMID 31330226)
- [Ketoconazole results in increased activity of CYP19A1 protein] which results in increased metabolism of Androstenedione (PMID 31330226)
- Dactinomycin inhibits the reaction [Ketoconazole results in increased expression of CYP1A1 mRNA] (PMID 17283379)
- Ketoconazole binds to and results in decreased activity of and results in increased expression of CYP1A1 protein (PMID 26886340)
- Ketoconazole inhibits the reaction [Tetrachlorodibenzodioxin results in increased activity of CYP1A1 protein] (PMID 18493746, 19070657)
- Ketoconazole results in increased expression of and results in increased activity of CYP1A1 protein (PMID 17283379)
- Ketoconazole affects the reaction [[NADP co-treated with CYP1A2 protein co-treated with CYP2C8 protein co-treated with CYP2C9 protein co-treated with CYP2C19 protein co-treated with CYP2D6 protein co-treated with CYP3A4 protein co-treated with POR protein] results in increased metabolism of 1-(3-(4-phenoxyphenoxy)-2-oxopropyl)indole-5-carboxylic acid] (PMID 24120545)
- Ketoconazole inhibits the reaction [CYP1A2 protein results in increased metabolism of Triazines] (PMID 9305587)
- [Colforsin co-treated with Ketoconazole] results in decreased expression of CYP21A2 mRNA (PMID 16935330)
- [Ketoconazole results in increased activity of CYP21A2 protein] which results in increased chemical synthesis of Desoxycorticosterone (PMID 17194026)
- Ketoconazole promotes the reaction [Calcitriol results in increased expression of CYP24A1 mRNA] (PMID 20206692)
- [Ketoconazole results in decreased metabolism of alfacalcidol] which results in decreased expression of CYP24A1 mRNA (PMID 16824767)
- [Ketoconazole results in decreased metabolism of Calcitriol] which results in increased expression of CYP24A1 mRNA (PMID 16824767)
- Ketoconazole inhibits the reaction [CYP26A1 mRNA results in increased chemical synthesis of 4-hydroxyretinoic acid] (PMID 12091498)
- Ketoconazole inhibits the reaction [CYP26A1 mRNA results in increased chemical synthesis of 4-oxoretinoic acid] (PMID 12091498)
- Ketoconazole inhibits the reaction [CYP26A1 mRNA results in increased metabolism of 4-oxoretinoic acid] (PMID 12091498)
- Ketoconazole inhibits the reaction [CYP26A1 mRNA results in increased metabolism of Tretinoin] (PMID 12091498)
- Ketoconazole inhibits the reaction [CYP26A1 protein inhibits the reaction [Tretinoin results in increased activity of FAS protein]] (PMID 15703382)
- Ketoconazole inhibits the reaction [CYP26A1 protein inhibits the reaction [Tretinoin results in increased activity of TNF protein]] (PMID 15703382)
- Ketoconazole inhibits the reaction [CYP26A1 protein inhibits the reaction [Tretinoin results in increased activity of TNFSF10 protein]] (PMID 15703382)
- Ketoconazole inhibits the reaction [CYP26A1 protein results in increased metabolism of and results in decreased susceptibility to Tretinoin] (PMID 15703382)
- Ketoconazole inhibits the reaction [CYP26A1 protein results in increased metabolism of Tretinoin] (PMID 21906690)
- Ketoconazole inhibits the reaction [CYP26A1 results in increased metabolism of Tretinoin] (PMID 14532297)
- [Ketoconazole results in decreased activity of CYP26A1 protein] which results in decreased chemical synthesis of 4-hydroxyretinoic acid (PMID 25492813)
- [Ketoconazole results in decreased activity of CYP26A1 protein] which results in decreased chemical synthesis of 4-oxoretinoic acid (PMID 25492813)
- [Ketoconazole results in decreased activity of CYP26A1 protein] which results in decreased metabolism of Tretinoin (PMID 25492813)
- [[Ketoconazole results in decreased activity of CYP26A1 protein] which results in decreased metabolism of Tretinoin] which results in decreased chemical synthesis of 4-hydroxyretinoic acid (PMID 25492813)
- [[Ketoconazole results in decreased activity of CYP26A1 protein] which results in decreased metabolism of Tretinoin] which results in decreased chemical synthesis of 4-oxoretinoic acid (PMID 25492813)
- Ketoconazole inhibits the reaction [CYP26B1 protein results in increased metabolism of Tretinoin] (PMID 21906690)
- Ketoconazole inhibits the reaction [CYP26B1 results in increased metabolism of Tretinoin] (PMID 14532297)
- Ketoconazole inhibits the reaction [CYP26C1 protein results in increased metabolism of Alitretinoin] (PMID 21906690)
- Ketoconazole inhibits the reaction [CYP26C1 protein results in increased metabolism of Tretinoin] (PMID 21906690)
- Ketoconazole inhibits the reaction [6-(4-chlorophenyl)imidazo(2,1-b)(1,3)thiazole-5-carbaldehyde O-(3,4-dichlorobenzyl)oxime results in increased expression of CYP2B6 mRNA] (PMID 16608920)
- Ketoconazole inhibits the reaction [Phenobarbital results in increased expression of CYP2B6 mRNA] (PMID 16608920)
- Ketoconazole inhibits the reaction [Rifampin results in increased expression of CYP2B6 mRNA] (PMID 16608920, 17438109)
- Ketoconazole inhibits the reaction [CYP2C9 protein affects the metabolism of Diclofenac] (PMID 16081671)
- Ketoconazole inhibits the reaction [Phenobarbital results in increased expression of CYP2C9 mRNA] (PMID 16608920)
- Ketoconazole inhibits the reaction [Rifampin results in increased expression of CYP2C9 mRNA] (PMID 16608920)
- Ketoconazole inhibits the reaction [CYP2D6 protein results in increased metabolism of YM 758] (PMID 19230594)
- CYP3A4 protein results in increased metabolism of Ketoconazole (PMID 17702393)
- CYP3A4 protein results in increased susceptibility to Ketoconazole (PMID 12695342, 18809730, 26718876)
- Ketoconazole affects the reaction [CYP3A4 polymorphism affects the metabolism of cabozantinib] (PMID 31293154)
- Ketoconazole affects the reaction [CYP3A4 protein alternative form affects the metabolism of acalabrutinib] (PMID 34153224)
- Ketoconazole affects the reaction [CYP3A4 protein alternative form affects the metabolism of vandetanib] (PMID 34648813)
- Ketoconazole binds to and results in decreased activity of CYP3A4 protein (PMID 28887089)
- Ketoconazole inhibits the reaction [[2,3,5,4'-tetrahydroxystilbene-2-O-beta-D-glucopyranoside co-treated with NADP] results in decreased activity of CYP3A4 protein] (PMID 36332690)
- Ketoconazole inhibits the reaction [3,3'-diindolylmethane results in increased expression of CYP3A4 mRNA] (PMID 25542144)
- Ketoconazole inhibits the reaction [6-(4-chlorophenyl)imidazo(2,1-b)(1,3)thiazole-5-carbaldehyde O-(3,4-dichlorobenzyl)oxime results in increased expression of CYP3A4 mRNA] (PMID 16608920)
- Ketoconazole inhibits the reaction [[Amiodarone co-treated with CYP3A4 protein] results in increased expression of TNF mRNA] (PMID 22785256)
- Ketoconazole inhibits the reaction [Calcitriol results in increased expression of CYP3A4 protein] (PMID 29782822)
- Ketoconazole inhibits the reaction [Corticosterone promotes the reaction [NR1I2 protein results in increased expression of CYP3A4 mRNA]] (PMID 12072427)
- Ketoconazole inhibits the reaction [Corticosterone results in increased expression of CYP3A4 mRNA] (PMID 12072427)
- Ketoconazole inhibits the reaction [CYP3A4 protein affects the metabolism of Endosulfan] (PMID 16855053)
- Ketoconazole inhibits the reaction [CYP3A4 protein affects the metabolism of Mefloquine] (PMID 15896247)
- Ketoconazole inhibits the reaction [[CYP3A4 protein co-treated with GSTP1 protein co-treated with Glutathione] results in increased abundance of 2'-(glutathion-S-yl)-deschlorodiclofenac] (PMID 24246759)
